Curated chemical-gene interactions, Comparative Toxicogenomics Database
Organism: Rattus norvegicus

The compound results in decreased expression of mRNA:
- Chat, Cnbd1, Col1a2, Ctxn3, Drd2, Ecel1, Egr2, Gpr6, Gpr88, Lbhd2, Lmntd1, Lrrc31, Mir200a, Mir26a1, Rgs9, Scn5a, Srpk3, Syndig1l, Ttr, Ucma (PMID 36100143)

Effects on cell and tissue processes:
- the compound affects ATP metabolic process, in Neuroglia, Cells, Cultured (PMID 37981056)
- [the compound affects ATP metabolic process] which results in decreased abundance of Adenosine Triphosphate, in Neuroglia, Cells, Cultured (PMID 37981056)
- Silybin inhibits the reaction [[the compound affects ATP metabolic process] which results in decreased abundance of Adenosine Triphosphate], in Neuroglia, Cells, Cultured (PMID 37981056)
- Silymarin inhibits the reaction [[the compound affects ATP metabolic process] which results in decreased abundance of Adenosine Triphosphate], in Neuroglia, Cells, Cultured (PMID 37981056)
- the compound results in decreased cellular metabolic process, in Neuroglia, Cells, Cultured (PMID 37981056)
- the compound results in decreased cellular metabolic process, in Spinal Cord, Neurons (PMID 37981056)
- the compound results in decreased cellular metabolic process, in Ganglia, Spinal (PMID 37981056)
- Silybin inhibits the reaction [the compound results in decreased cellular metabolic process], in Neuroglia, Cells, Cultured (PMID 37981056)
- Silybin inhibits the reaction [the compound results in decreased cellular metabolic process], in Spinal Cord, Neurons (PMID 37981056)
- Silybin inhibits the reaction [the compound results in decreased cellular metabolic process], in Ganglia, Spinal (PMID 37981056)
- Silymarin inhibits the reaction [the compound results in decreased cellular metabolic process], in Neuroglia, Cells, Cultured (PMID 37981056)
- Silymarin inhibits the reaction [the compound results in decreased cellular metabolic process], in Spinal Cord, Neurons (PMID 37981056)
- Silymarin inhibits the reaction [the compound results in decreased cellular metabolic process], in Ganglia, Spinal (PMID 37981056)

Compound: 1,2-diacetylbenzene (MeSH C048792)
